MNXR106145: Resistance-Nodulation-Cell Division (RND)

Reaction: hydrogencarbonate (MNXM1094693) [side 1] + Glutathionyl-leuc4 (MNXM162246) [side 1] + leukotriene E4 (MNXM162503) [side 2] = hydrogencarbonate (MNXM1094693) [side 2] + Glutathionyl-leuc4 (MNXM162246) [side 2] + leukotriene E4 (MNXM162503) [side 1]
Mass and charge balanced. Transport between compartments.
EC numbers: 2.A.60.1.5

The same reaction in each source database:
- BiGG r2248 (Resistance-Nodulation-Cell Division (RND)): Bicarbonate [extracellular] + Leukotriene E4 cytosol [cytosol] + Glutathionyl-leuc4 [extracellular] = Bicarbonate [cytosol] + Leukotriene E4 cytosol [extracellular] + Glutathionyl-leuc4 [cytosol]
